Operon: ywlF to ywlG operon
Species: Bacillus subtilis 168
Database: SubtiWiki

Genes in order:
1. ywlF (BSU_36920): ribose-5-phosphate isomerase
2. ywlG (BSU_36910): unknown

Repressed by: tnrA
